Reaction: Tetrathionate + 2 e- <=> 2 Thiosulfate
KEGG reaction R10150

Equation
Tetrathionate + 2 e- <=> 2 Thiosulfate

Compounds
- Thiosulfate (C00320, HS2O3)
- Tetrathionate (C02084, H2S4O6)
- e- (C05359)

Substrate-product pairs
- Thiosulfate / Tetrathionate (RC03109)

Pathways
- Sulfur metabolism (map00920)
- Metabolic pathways (map01100)
- Microbial metabolism in diverse environments (map01120)
- Sulfur cycle (map01320)

Orthologs
- tetrathionate reductase subunit A (ttrA, K08357)
- tetrathionate reductase subunit B (ttrB, K08358)
- tetrathionate reductase subunit C (ttrC, K08359)

Comment
- tetrathionate reductase
